Organism: Arabidopsis thaliana
Source: AraCyc PMN 17

Steps:
1. acetyl-CoA + a [carboxyl-carrier protein dimer]-N6-carboxybiotinyl-L-lysine => malonyl-CoA + a [biotin carboxyl-carrier-protein dimer]-N6-biotinyl-L-lysine (EC 2.1.3.15)
   enzyme: ATP synthase subunit b, encoded by ATCG00130
   enzyme: acetyl-CoA carboxytransferase, encoded by AT3G15690, AT1G52670, AT5G15530
2. malonyl-CoA + a soluble [acyl-carrier protein] => coenzyme A + a malonyl-[acp] (EC 2.3.1.39)
   enzyme: [acyl-carrier-protein] S-malonyltransferase, encoded by AT2G30200
3. acetyl-CoA + a malonyl-[acp] + H+ => an acetoacetyl-[acp] + coenzyme A + CO2 (EC 2.3.1.180)
   enzyme: beta-ketoacyl-[acyl-carrier-protein] synthase III, encoded by AT1G62640
4. an acetoacetyl-[acp] + NADPH + H+ => a (3R)-3-hydroxybutanoyl-[acp] + NADP+ (EC 1.1.1.100)
   enzyme: acetoacetyl-[acyl-carrier-protein]:NADPH+ oxidoreductase, encoded by AT1G24360.1
5. a (3R)-3-hydroxybutanoyl-[acp] => H2O + a (2E)-but-2-enoyl-[acp] (EC 4.2.1.59)
   enzyme: 3-hydroxyacyl-[acyl-carrier-protein] dehydratase, encoded by AT2G22230
6. a (2E)-but-2-enoyl-[acp] + NADH + H+ => a butanoyl-[acp] + NAD+ (EC 1.3.1.9)
   no enzyme is linked to this step in the database
7. a butanoyl-[acp] + a malonyl-[acp] + H+ => a 3-oxohexanoyl-[acp] + CO2 + a soluble [acyl-carrier protein] (EC 2.3.1.179, 2.3.1.41)
   enzyme: butyryl-[acp]:malonyl-[acyl-carrier protein] C-acyltransferase (decarboxylating), encoded by AT5G46290.3
8. a 3-oxohexanoyl-[acp] + NADPH + H+ => a (3R)-3-hydroxyhexanoyl-[acp] + NADP+ (EC 1.1.1.100)
   enzyme: (R)-3-hydroxyhexanoyl-[acyl-carrier-protein]:NADP+ oxidoreductase, encoded by AT1G24360.1
9. a (3R)-3-hydroxyhexanoyl-[acp] => a (2E)-hex-2-enoyl-[acp] + H2O (EC 4.2.1.59)
   no enzyme is linked to this step in the database
10. a (2E)-hex-2-enoyl-[acp] + NADH + H+ => a hexanoyl-[acp] + NAD+ (EC 1.3.1.9)
   no enzyme is linked to this step in the database
11. a hexanoyl-[acp] + a malonyl-[acp] + H+ => a 3-oxooctanoyl-[acp] + CO2 + a soluble [acyl-carrier protein] (EC 2.3.1.179, 2.3.1.41)
   enzyme: hexanoyl-[acp]:malonyl-[acyl-carrier protein] C-acyltransferase (decarboxylating), encoded by AT5G46290.3
12. a 3-oxooctanoyl-[acp] + NADPH + H+ => a (3R)-3-hydroxyoctanoyl-[acp] + NADP+ (EC 1.1.1.100)
   enzyme: (R)-3-hydroxyoctanoyl-[acyl-carrier-protein]:NADP+ oxidoreductase, encoded by AT1G24360.1
13. a (3R)-3-hydroxyoctanoyl-[acp] => a (2E)-oct-2-enoyl-[acp] + H2O (EC 4.2.1.59)
   no enzyme is linked to this step in the database
14. a (2E)-oct-2-enoyl-[acp] + NADH + H+ => an octanoyl-[acp] + NAD+ (EC 1.3.1.9)
   no enzyme is linked to this step in the database
15. an octanoyl-[acp] + a malonyl-[acp] + H+ => a 3-oxodecanoyl-[acp] + CO2 + a soluble [acyl-carrier protein] (EC 2.3.1.179, 2.3.1.41)
   enzyme: octanoyl-[acp]:malonyl-[acyl-carrier protein] C-acyltransferase (decarboxylating), encoded by AT5G46290.3
16. a 3-oxodecanoyl-[acp] + NADPH + H+ => a (3R)-3-hydroxydecanoyl-[acp] + NADP+ (EC 1.1.1.100)
   enzyme: (R)-3-hydroxydecanoyl-[acyl-carrier-protein]:NADP+ oxidoreductase, encoded by AT1G24360.1
17. a (3R)-3-hydroxydecanoyl-[acp] => a (2E)-dec-2-enoyl-[acp] + H2O (EC 4.2.1.59)
   no enzyme is linked to this step in the database
18. a (2E)-dec-2-enoyl-[acp] + NADH + H+ => a decanoyl-[acp] + NAD+ (EC 1.3.1.9)
   no enzyme is linked to this step in the database
19. a decanoyl-[acp] + a malonyl-[acp] + H+ => a 3-oxododecanoyl-[acp] + CO2 + a soluble [acyl-carrier protein] (EC 2.3.1.179, 2.3.1.41)
   enzyme: decanoyl-[acp]:malonyl-[acyl-carrier protein] C-acyltransferase (decarboxylating), encoded by AT5G46290.3
20. a 3-oxododecanoyl-[acp] + NADPH + H+ => a (3R)-3-hydroxydodecanoyl-[acp] + NADP+ (EC 1.1.1.100)
   enzyme: (R)-3-hydroxydodecanoyl-[acyl-carrier-protein]:NADP+ oxidoreductase, encoded by AT1G24360.1
21. a (3R)-3-hydroxydodecanoyl-[acp] => a (2E)-dodec-2-enoyl-[acp] + H2O (EC 4.2.1.59)
   no enzyme is linked to this step in the database
22. a (2E)-dodec-2-enoyl-[acp] + NADH + H+ => a dodecanoyl-[acp] + NAD+ (EC 1.3.1.9)
   no enzyme is linked to this step in the database
23. a dodecanoyl-[acp] + a malonyl-[acp] + H+ => a 3-oxotetradecanoyl-[acp] + CO2 + a soluble [acyl-carrier protein] (EC 2.3.1.41, 2.3.1.179)
   enzyme: a dodecanoyl-[acp]:malonyl-[acyl-carrier protein] C-acyltransferase (decarboxylating), encoded by AT5G46290.3
24. a 3-oxotetradecanoyl-[acp] + NADPH + H+ => a (3R)-3-hydroxytetradecanoyl-[acp] + NADP+ (EC 1.1.1.100)
   enzyme: (R)-3-hydroxymyristoyl-[acyl-carrier-protein]:NADP+ oxidoreductase, encoded by AT1G24360.1
25. a (3R)-3-hydroxytetradecanoyl-[acp] => a (2E)-tetradec-2-enoyl-[acp] + H2O (EC 4.2.1.59)
   no enzyme is linked to this step in the database
26. a (2E)-tetradec-2-enoyl-[acp] + NADH + H+ => a myristoyl-[acp] + NAD+ (EC 1.3.1.9)
   no enzyme is linked to this step in the database
27. a myristoyl-[acp] + a malonyl-[acp] + H+ => a 3-oxohexadecanoyl-[acp] + CO2 + a soluble [acyl-carrier protein] (EC 2.3.1.179, 2.3.1.41)
   enzyme: myristoyl-[acyl-carrier protein]:malonyl-[acyl-carrier protein] C-acyltransferase (decarboxylating), encoded by AT5G46290.3
28. a 3-oxohexadecanoyl-[acp] + NADPH + H+ => a (3R)-3-hydroxyhexadecanoyl-[acp] + NADP+ (EC 1.1.1.100)
   enzyme: (R)-3-hydroxypalmitoyl-[acyl-carrier-protein]:NADP+ oxidoreductase, encoded by AT1G24360.1
29. a (3R)-3-hydroxyhexadecanoyl-[acp] => H2O + a (2E)-hexadec-2-enoyl-[acp] (EC 4.2.1.59)
   no enzyme is linked to this step in the database
30. a (2E)-hexadec-2-enoyl-[acp] + NADH + H+ => a palmitoyl-[acp] + NAD+ (EC 1.3.1.9)
   no enzyme is linked to this step in the database
31. a palmitoyl-[acp] + H2O => palmitate + a soluble [acyl-carrier protein] + H+ (EC 3.1.2.14)
   enzyme: oleoyl-[acyl-carrier-protein] hydrolase, encoded by AT1G66550
   enzyme: acyl-lipid thioesterase, encoded by AT1G35290
32. palmitate + coenzyme A + ATP => palmitoyl-CoA + pyrophosphate + AMP (EC 6.2.1.3)
   enzyme: long-chain-fatty-acid-CoA ligase, encoded by AT5G27600, AT3G05970, AT4G11030, AT1G77590, AT2G04350, AT4G23850, AT2G47240, AT1G64400
   enzyme: long-chain-fatty-acid--CoA ligase, encoded by AT2G47245, AT1G20560
   enzyme: long-chain-fatty-acid-CoA ligase, encoded by AT1G49430; evidence: PMID 0012177484, 14973169. Note: The Arabidopsis genome contains nine functional genes encoding long-chain acyl-CoA synthetase - LACS1, LACS2, LACS3, LACS4, LACS5, LACS6, LACS7, LACS8 and LACS9 [PMID 12177484]. Genetic and biochemical evidence have sorted the physiological roles of some of them. LACS2 is required for cutin biosynthesis. LACS2 was shown to activate the cutin monomer 16-hydroxypalmitate [PMID 14973169]. The resulted 16-hydroxypalmitoyl-CoA is a substrate for the second hydroxylation to yield another cutin monomer, 10,16-dihydroxypalmitate. The LACS2 mutant shows defects in the cutin layer. Mutant plants have reduced leaf size, reduced seed production, and lower rates of seed germination and seedling growth.
33. a dodecanoyl-[acp] + H2O => a soluble [acyl-carrier protein] + dodecanoate + H+ (EC 3.1.2.21)
   no enzyme is linked to this step in the database
   follows step 22
34. dodecanoate + coenzyme A + ATP => dodecanoyl-CoA + pyrophosphate + AMP (EC 6.2.1.2, 6.2.1.3)
   no enzyme is linked to this step in the database
35. a palmitoyl-[acp] + a malonyl-[acp] + H+ => a 3-oxooctadecanoyl-[acp] + CO2 + a soluble [acyl-carrier protein] (EC 2.3.1.41)
   no enzyme is linked to this step in the database
36. a 3-oxooctadecanoyl-[acp] + NADPH + H+ => a (3R)-3-hydroxyoctadecanoyl-[acp] + NADP+ (EC 1.1.1.100)
   enzyme: (R)-3-hydroxystearoyl-[acyl-carrier-protein]:NADP+ oxidoreductase, encoded by AT1G24360.1
37. a (3R)-3-hydroxyoctadecanoyl-[acp] => a (2E)-octadec-2-enoyl-[acp] + H2O (EC 4.2.1.59)
   no enzyme is linked to this step in the database
38. a (2E)-octadec-2-enoyl-[acp] + NADH + H+ => a stearoyl-[acp] + NAD+ (EC 1.3.1.9)
   no enzyme is linked to this step in the database
39. a stearoyl-[acp] + H2O => stearate + a soluble [acyl-carrier protein] + H+ (EC 3.1.2.14)
   no enzyme is linked to this step in the database
40. stearate + coenzyme A + ATP => stearoyl-CoA + AMP + pyrophosphate (EC 6.2.1.3)
   no enzyme is linked to this step in the database
41. a stearoyl-[acp] + 2 reduced ferredoxin [iron-sulfur] cluster + dioxygen + 2 H+ => an oleoyl-[acp] + 2 oxidized ferredoxin [iron-sulfur] cluster + 2 H2O (EC 1.14.19.2)
   enzyme: stearoyl-[acyl-carrier-protein] 9-desaturase, encoded by AT3G02620, AT3G17340, AT3G02610, AT1G43800, AT5G16230, AT5G16240, AT3G02630
   enzyme: stearoyl-CoA 9-desaturase, encoded by FAB2 (AT2G43710)
42. an oleoyl-[acp] + H2O => a soluble [acyl-carrier protein] + oleate + H+ (EC 3.1.2.14)
   enzyme: Palmitoyl-acyl carrier protein thioesterase, chloroplastic, encoded by AT1G08510; located in plastid. Note: There are two families of acyl-ACP thioesterase in plants - fabA and fabB. Substrate specificity of these isoforms determines the chain length and level of saturated fatty acids in plants. The highest activity of fabA is with an oleoyl-[acp] (C18:1-[acp]). FatA has very low activities towards other acyl-[acp]s when compared with oleyl-[acp]. FatB has highest activity with a palmitoyl-[acp] (C16:0-[acp]). It also has significant high activity with an oleoyl-[acp], followed by a stearoyl-[acp] (C18:0-[acp]) and a palmitoleoyl-[acp] (C16:1-[acp]). Kinetics studies of the Arabidopsis FatA and FatB indicate that their substrate specificities with different acyl-[acp]s came from the Kcat values, rather than from Km. The Km values of the two isoforms with different substrates are similar, in the micromolar order. Domain swapping of FatA and FatB indicates the N-terminus of the isoforms determines their substrate specificities.
   enzyme: acyl-lipid thioesterase 2, encoded by AT1G35250
   enzyme: Oleoyl-acyl carrier protein thioesterase 1, chloroplastic, encoded by AT3G25110; located in plastid. Note: There are two families of acyl-ACP thioesterase in plants - fabA and fabB. Substrate specificity of these isoforms determines the chain length and level of saturated fatty acids in plants. The highest activity of fabA is with an oleoyl-[acp] (C18:1-[acp]). FatA has very low activities towards other acyl-[acp]s when compared with oleyl-[acp]. FatB has highest activity with a palmitoyl-[acp] (C16:0-[acp]). It also has significant high activity with an oleoyl-[acp], followed by a stearoyl-[acp] (C18:0-[acp]) and a palmitoleoyl-[acp] (C16:1-[acp]). Kinetics studies of the Arabidopsis FatA and FatB indicate that their substrate specificities with different acyl-[acp]s came from the Kcat values, rather than from Km. The Km values of the two isoforms with different substrates are similar, in the micromolar order. Domain swapping of FatA and FatB indicates the N-terminus of the isoforms determines their substrate specificities.
   enzyme: acyl-lipid thioesterase 3, encoded by AT1G68260
   enzyme: acyl-lipid thioesterase 4, encoded by AT1G68280
   enzyme: oleoyl-[acyl-carrier-protein] hydrolase, encoded by AT4G13050, AT1G66550
   enzyme: acyl-lipid thioesterase 1, encoded by AT1G35290
43. oleate + coenzyme A + ATP => oleoyl-CoA + AMP + pyrophosphate (EC 6.2.1.3)
   enzyme: long-chain-fatty-acid-CoA ligase, encoded by AT5G27600, AT3G05970, AT4G11030, AT1G77590, AT2G04350, AT4G23850, AT2G47240, AT1G64400
   enzyme: long-chain-fatty-acid--CoA ligase, encoded by AT2G47245, AT1G20560
   enzyme: long-chain-fatty-acid-CoA ligase, encoded by AT1G49430; evidence: PMID 0012177484, 14973169. Note: The Arabidopsis genome contains nine functional genes encoding long-chain acyl-CoA synthetase - LACS1, LACS2, LACS3, LACS4, LACS5, LACS6, LACS7, LACS8 and LACS9 [PMID 12177484]. Genetic and biochemical evidence have sorted the physiological roles of some of them. LACS2 is required for cutin biosynthesis. LACS2 was shown to activate the cutin monomer 16-hydroxypalmitate [PMID 14973169]. The resulted 16-hydroxypalmitoyl-CoA is a substrate for the second hydroxylation to yield another cutin monomer, 10,16-dihydroxypalmitate. The LACS2 mutant shows defects in the cutin layer. Mutant plants have reduced leaf size, reduced seed production, and lower rates of seed germination and seedling growth.

Genes (36): atpF, AT3G15690, AT1G52670, BCCP2, EMB3147, KAS III, AT1G24360, AT2G22230, KASI, WRKY67, AT1G35290, LACS7, LACS6, AT2G47245, LACS2, AT4G11030, LACS9, AAE1, LACS8, LACS4, LACS1, LACS3, AT3G02620, AT3G17340, AT3G02610, SSI2, FTM1, AT5G16230, AT5G16240, AT3G02630, FATB, AT1G35250, FaTA, AT1G68260, AT1G68280, AT4G13050

This is the pathway superpathway of fatty acid biosynthesis II (plant)

Identifier: PWY-5156
Pathway class: Fatty Acid Biosynthesis
Sub-pathways: palmitate biosynthesis II (type II fatty acid synthase); stearate biosynthesis II (bacteria and plants); oleate biosynthesis I (plants); fatty acid biosynthesis initiation (type II)
